Organism: Arabidopsis thaliana
Source: PlantGSEA

Genes (74):
ADG1, APL1, APL2, APL3, APS2, ARA1, AT1G06030, AT1G66430, AT2G31390, AT3G55590, AT3G59480, AT4G10260, AT4G20460, AT5G18200, AT5G42740, AT5G51830, AXS1, AXS2, CBR, CHIA, CSLD5, CYT1, DIN9, DRT101, DUR,
EP3, GAE1, GAE2, GAE3, GAE4, GAE5, GAE6, GalAK, GALK, GER1, GER2, GFAT, GlcNAc1pUT1, GMD1, GME, GNA1, HCHIB, HEXO1, HEXO2, HEXO3, HKL3, HXK1, HXK2, HXK3, MEE25,
MEE31, MUM4, MUR1, MUR4, NRS/ER, PGI1, PGM, PGM2, PGM3, PMM, RHD1, RHM1, RHM3, SQD1, UDG4, UGD1, UGD2, UGD3, UGE1, UGE2, UGE3, UGE5, UGP2, USP

Amino sugar and nucleotide sugar metabolism

Gene set: KEGG_AMINO_SUGAR_AND_NUCLEOTIDE_SUGAR_METABOLISM
NA
Authors: Liming Lai and Xijin Ge
Collection: KEGG
